Organism: Homo sapiens
Category: Metabolite Pathway / Drug Action

Summary
Propoxyphene is an analgesic in the opioid category. It primarily acts on the G protein coupled receptors, OP3. Propoxyphene binding to OP3 causes GTP exchange for GDP and inhibit adenylate cyclase causing decreased intracellular cAMP. This leads to the inhibition of nociceptive neurotransmitters such as: substance P, GABA, dopamine, acetylcholine and noradrenaline. Opioids inhibit vasopressin, somatostatin, insulin and glucagon release. Propoxyphene also causes the closure of voltage-gated calcium channels and opens potassium channels causing the hyperpolarization of the membrane and decreasing neuronal excitability. This further reduces the feeling of pain.

Proteins
Sodium/potassium-transporting ATPase subunit alpha-3 (ATP1A3, P13637); Alpha-1A adrenergic receptor (ADRA1A, P35348); Glutamate [NMDA] receptor subunit 3A (GRIN3A, Q8TCU5); Sodium channel subunit beta-1 (SCN1B, Q07699); ATPase, (Na+)/K+ transporting, beta 4 polypeptide (B7ZKV8); Beta-endorphin (POMC, P01203); Sodium channel protein type 10 subunit alpha (SCN10A, Q9Y5Y9); Sodium/potassium-transporting ATPase subunit gamma (FXYD2, P54710); Sodium/potassium-transporting ATPase subunit beta-3 (ATP1B3, P54709); Sodium-dependent noradrenaline transporter (SLC6A2, P23975); Neuroendocrine convertase 2 (PCSK2, P16519); Neuronal acetylcholine receptor subunit alpha-4 (CHRNA4, P43681); Pro-opiomelanocortin (POMC, P01189); D(1A) dopamine receptor (DRD1, P21728); Neuronal acetylcholine receptor subunit beta-2 (CHRNB2, P17787); Sodium-dependent serotonin transporter (SLC6A4, P31645); Sodium/potassium-transporting ATPase subunit beta-1 (ATP1B1, P05026); Sodium/potassium-transporting ATPase subunit beta-2 (ATP1B2, P14415); Sodium/potassium-transporting ATPase subunit alpha-4 (ATP1A4, Q13733); Sodium/potassium-transporting ATPase subunit alpha-1 (ATP1A1, P05023); Voltage-dependent calcium channel subunit alpha-2/delta-2 (CACNA2D2, Q9NY47); Sodium-dependent dopamine transporter (SLC6A3, Q01959); Voltage-dependent P/Q-type calcium channel subunit alpha-1A (CACNA1A, O00555); Mu-type opioid receptor (OPRM1, P35372); Glutamate [NMDA] receptor subunit zeta-1 (GRIN1, Q05586); 5-hydroxytryptamine receptor 1A (HTR1A, P08908); Voltage-dependent L-type calcium channel subunit beta-1 (CACNB1, Q02641); Kv channel-interacting protein 2 (KCNIP2, Q9NS61); Glutamate [NMDA] receptor subunit epsilon-1 (GRIN2A, Q12879); Potassium voltage-gated channel subfamily D member 2 (KCND2, Q9NZV8); Sodium/potassium-transporting ATPase subunit alpha-2 (ATP1A2, P50993)

Metabolites
Adenosine diphosphate; Adenosine triphosphate; Calcium; Dopamine; Norepinephrine; Phosphate; Potassium; Propoxyphene; Serotonin; Sodium; Water

Reactions and transport
1. Transport: Potassium [Cytoplasm] => Potassium [Extracellular Space]; transporter: Nicotinic Acetylcholine Receptor (CHRNB2, CHRNA4), Voltage Gated Potassium Channel (KCND2, KCNIP2)
2. Transport: Sodium [Extracellular Space] => Sodium [Cytoplasm]; transporter: Sodium channel (SCN10A, SCN1B), Nicotinic Acetylcholine Receptor (CHRNB2, CHRNA4)
3. Transport: Calcium [Extracellular Space] => Calcium [Cytoplasm]; transporter: L type Calcium channel (CACNA2D2, CACNB1, CACNA1A), Nicotinic Acetylcholine Receptor (CHRNB2, CHRNA4), Glutamate receptor ionotropic (GRIN3A, GRIN2A, GRIN1)
4. Transport: Norepinephrine => Norepinephrine [Extracellular Space]
5. Transport: Sodium [Extracellular Space] + Norepinephrine [Extracellular Space] => Norepinephrine + Sodium; transporter: Sodium-dependent noradrenaline transporter (SLC6A2)
6. Transport: Serotonin => Serotonin [Extracellular Space]
7. Transport: Sodium [Extracellular Space] + Serotonin [Extracellular Space] => Serotonin + Sodium; transporter: Sodium-dependent serotonin transporter (SLC6A4)
8. Transport: Sodium [Extracellular Space] + Dopamine [Extracellular Space] => Dopamine + Sodium; transporter: Sodium-dependent dopamine transporter (SLC6A3)
9. Transport: Dopamine => Dopamine [Extracellular Space]
10. Adenosine triphosphate [Neuron, Cytoplasm] + Water [Neuron, Cytoplasm] + 3 Sodium [Neuron, Cytoplasm] + 2 Potassium [Neuron, Extracellular Space] => Adenosine diphosphate [Neuron, Cytoplasm] + Phosphate [Neuron, Cytoplasm] + 3 Sodium [Neuron, Extracellular Space] + 2 Potassium [Neuron, Cytoplasm]; catalysed by Sodium/potassium ATPase (ATP1A3, ATP1A2, FXYD2, ATP1B3, ATP1A4, ATP1B2, ATP1B1, ATP1A1) in Cell Membrane; EC 3.6.3.9
11. Pro-opiomelanocortin (POMC) => Beta-endorphin (POMC); catalysed by Neuroendocrine convertase 2 (PCSK2); EC 3.4.21.94
12. Transport: Beta-endorphin (POMC) => Beta-endorphin (POMC) [Extracellular Space]

Regulation
Activation (+): Norepinephrine activation of Alpha-1A adrenergic receptor; Alpha-1A adrenergic receptor (ADRA1A) [Cell Membrane]; Norepinephrine [Extracellular Space]
Activation (+): Dopamine activation of dopamine receptor; Dopamine [Extracellular Space]; D(1A) dopamine receptor (DRD1) [Cell Membrane]
Activation (+): Mu-type opioid receptor (OPRM1); Propoxyphene activation of Mu-type opioid receptor; Propoxyphene
Activation (+): Beta-Endorphin activation of Mu-Type Receptor; Beta-endorphin (POMC) [Extracellular Space]; Mu-type opioid receptor (OPRM1) [Cell Membrane]
Activation (+): Serotonin activate of 5-hydroxytryptamine receptor 1A; 5-hydroxytryptamine receptor 1A (HTR1A) [Cell Membrane]; Serotonin [Extracellular Space]

Linked pathways
Beta-Endorphin activation of Mu-Type Receptor; Serotonin activate of 5-hydroxytryptamine receptor 1A; Norepinephrine activation of Alpha-1A adrenergic receptor; Dopamine activation of dopamine receptor; Propoxyphene activation of Mu-type opioid receptor

References
PMID 12818953, PMID 7905839, PMID 7957926, PMID 7891175, PMID 11176968, PMID 10049321, PMID 8898206, PMID 1385409, PMID 1309651, PMID 7916667, PMID 9880589, PMID 10766861, PMID 10762351, PMID 9839820, PMID 16641997, PMID 21248752, PMID 7851891

Pathway: Propoxyphene Action Pathway (SMP0000672, PW000649)